Bacterial queuine and queuosine salvage for tRNA modification (Human)
GO-CAM causal activity model. Organism: Homo sapiens.
Inspired from fig 1 / PMID: 40526720
Gene products: QNG1, QTRT1, QTRT2, SLC35F2

Activities:
1. queuosine transmembrane transporter activity, enabled by SLC35F2 [PMID 40526720]
   queuosine (located in extracellular region) => queuosine (located in cytosol) [PMID 40526720]
   occurs in: plasma membrane [PMID 40526720]
   part of: queuosine import across plasma membrane (part of tRNA queuosine(34) biosynthetic process from salvaged queuosine or its precursors) [PMID 40526720]
2. nucleoside kinase activity, enabled by protein [PMID 36610787]
   queuosine (located in cytosol) => queuosine 5'-phosphate(2-) (located in cytosol) [PMID 6319378]
   occurs in: cytosol [PMID 6319378]
   part of: tRNA queuosine(34) biosynthetic process from salvaged queuosine or its precursors [PMID 6319378]
3. queuosine nucleosidase activity, enabled by QNG1 [PMID 36610787]
   queuosine 5'-phosphate(2-) (located in cytosol) => queuine (located in cytosol) [PMID 36610787]
   occurs in: cytosol [PMID 36610787]
   part of: tRNA queuosine(34) biosynthetic process from salvaged queuosine or its precursors [PMID 36610787]
4. queuine transmembrane transporter activity, enabled by SLC35F2 [PMID 40526720]
   queuine (located in extracellular region) => queuine (located in cytosol) [PMID 40526720]
   occurs in: plasma membrane [PMID 40526720]
   part of: queuine import across plasma membrane (part of tRNA queuosine(34) biosynthetic process from salvaged queuine) [PMID 40526720]
5. enzyme-substrate adaptor activity, enabled by QTRT2 [PMID 34241577]
   input: QTRT1 [PMID 34241577]
   occurs in: cytoplasm [GO_REF:0000024]
   part of: tRNA wobble guanine modification [PMID 34241577]
   provides input for step 6 (QTRT1 tRNA-guanosine(34) queuine transglycosylase activity) [PMID 20354154]
6. tRNA-guanosine(34) queuine transglycosylase activity, enabled by QTRT1 [PMID 20354154]
   input: queuine (located in cytosol) [PMID 20354154]
   occurs in: cytoplasm [GO_REF:0000024]
   part of: tRNA wobble guanine modification [PMID 20354154]